Type: synthetic organic

Targets:
autotaxin [Enpp2] (inhibitor, inhibition, selective; pIC50 8.0; rat; PMID 29197066)
autotaxin [Enpp2] (inhibitor, inhibition, selective; pIC50 7.6; rat; PMID 29197066)

Ligand: example 31 (24) [WO2012005227]